MNXR204983: reaction in the MetaNetX namespace

Reaction: gemfibrozil [side 1] = gemfibrozil [side 2]
Mass and charge balanced. Transport between compartments.

The same reaction in each source database:
- VMH GMFLte: Gemfibrozil [cytosol] => Gemfibrozil [extracellular]
- VMH GMFLtepp: Gemfibrozil [cytosol] => Gemfibrozil [periplasm]
- VMH GMFLtex: Gemfibrozil [extracellular] => Gemfibrozil [periplasm]
